Relations of Homo sapiens AGKP1 in Comparative Toxicogenomics Database, through Pathway Commons

AGKP1 is affected by S-(1,2-dichlorovinyl)-L-cysteine [PMID 35811015]; lipopolysaccharide [PMID 35811015].